Pathway figure: Upstream events in BCR signaling
Paper: Emerging role of kinase-targeted strategies in chronic lymphocytic leukemia. Adrian Wiestner. Blood. 2012 Dec 6;120(24):4684-4691. PMC3520616, F1
Text mining of the figure suggests these Homo sapiens genes: BCR, SYK, LYN, PLCG2, BTK

Caption: Upstream events in BCR signaling. (A) BCR signaling in the absence of antigen binding provides a tonic survival signal dependent on PI3K. In this model, the Ras GTPAse TC21 binds to nonphosphorylated tyrosine motifs (black boxes) in Igα and Igβ and activates PI3K-dependent survival signals. PI3Kα and PI3Kδ assume redundant functions in this pathway. (B) BCR signaling in response to antigen binding induces LYN- and SYK-dependent phosphorylation (phosphorylation denoted by “P” in orange circle) of tyrosine motifs (red boxes) on CD79A and CD79B. A number of protein kinases (red symbols) and the lipid kinase PI3Kδ (blue symbol) transmit survival, cell growth, and proliferation signals and regulate cell migration. The transcription factors NF-κB and NFAT are important regulators of BCR-induced gene expression changes. Small-molecule inhibitors of select kinases in the BCR pathway that have demonstrated significant clinical activity are indicated.
